Tumor suppressor activity of SMARCB1
Homo sapiens pathway, WikiPathways WP4204
Classified as: renal cell carcinoma pathway; cancer pathway; renal carcinoma; SWI/SNF family mediated chromatin remodeling pathway

SMARCB1 is a core subunit protein of the SWI/SNF chromatin remodeling complex, which interact with transcription factors at promoters and enhancers to modulate gene expression. Renal medullary carcinomas have been found to be deficient in SMARCB1 (BAF47) due to mutations. This pathway represents a summary of target genes and pathways implicated in the tumor suppression activity of SMARCB1. 

This pathway is modeled after figure 2 of "Oncogenic roles of SMARCB1/INI1 and its deficient tumors" by Kohashi and Oda, https://www.ncbi.nlm.nih.gov/pubmed/28109176. Inactivating mutation of SMARCB1 in renal medullary carcinoma is indicated.

Proteins on this pathway have targeted assays available via the CPTAC Assay Portal

How the pathway is wired (the order is not curated; it follows the arrows of the diagram):
1. DPF1:SMARCC2:SMARCB1:ARID1A:SMARCA4:SMARCC1:ACTL6A:ACTL6B:DPF2:DPF3:SMARCE1:SMARCD1:SMARCD2:SMARCD3:ARID1B complex is linked to ([Chromatin remodeling], [Transcriptional regulation])
2. ([Chromatin remodeling], [Transcriptional regulation]) -| PTCH1 (PMID 21076395)
3. ([Chromatin remodeling], [Transcriptional regulation]) -| SMO (PMID 21076395)
4. ([Chromatin remodeling], [Transcriptional regulation]) -| CDKN2A (dashed line)
5. ([Chromatin remodeling], [Transcriptional regulation]) -| EZH2 (PMID 20951942)
6. PTCH1 -| SMO
7. SMO -> (GLI1, GLI2, GLI3, GLI4)
8. (GLI1, GLI2, GLI3, GLI4) -> [Transcription]
9. [Transcription] -> ([Proliferation], [Apoptosis suppression], [Hedgehog Signaling])
10. CDKN2A -| (CDK4, CDK6)
11. (CDK4, CDK6) -| RB1
12. RB1 -| ([Cell Cycle], [G0/G1 transition])
13. EZH2 -| (H3F3B (H3-3B) {Me at Lys27}, H3F3A (H3-3A) {Me at Lys27})
14. (H3F3B (H3-3B) {Me at Lys27}, H3F3A (H3-3A) {Me at Lys27}) -| ([Transcription], [Polycomb pathway])
15. [Transcriptional regulation] -| [Canonical Wnt Signaling] (PMID 23435428)
16. [Canonical Wnt Signaling] -> [Transcription]
17. GLI1 drives transcription or translation of PTCH1

Members (31): RBBP4, DPF1, PTCH1, SMARCC2, SMARCB1, ARID1A, SMARCA4, RB1, SMARCC1, SMO, GLI1, GLI2, GLI3, GLI4, SUZ12, EED, EZH2, H3-3B, H3-3A, CDKN2A, CDK4, CDK6, ACTL6A, ACTL6B, DPF2, DPF3, SMARCE1, SMARCD1, SMARCD2, SMARCD3, ARID1B

Linked pathways: Transcription; Chromatin remodeling; Proliferation; Apoptosis suppression; Transcriptional regulation; Canonical Wnt Signaling; Hedgehog Signaling; Polycomb pathway; Cell Cycle; G0/G1 transition
References:
- Wilson BG et al. (2010) Epigenetic antagonism between polycomb and SWI/SNF complexes during oncogenic transformation. Cancer Cell. PMID 20951942
- Mora-Blanco EL et al. (2014) Activation of β-catenin/TCF targets following loss of the tumor suppressor SNF5. Oncogene. PMID 23435428
- Wang X et al. (2014) Molecular pathways: SWI/SNF (BAF) complexes are frequently mutated in cancer--mechanisms and potential therapeutic insights. Clin Cancer Res. PMID 24122795
- Jagani Z et al. (2010) Loss of the tumor suppressor Snf5 leads to aberrant activation of the Hedgehog-Gli pathway. Nat Med. PMID 21076395
- Kohashi K et al. (2017) Oncogenic roles of SMARCB1/INI1 and its deficient tumors. Cancer Sci. PMID 28109176